# asialoglycoprotein receptor 1
KEGG ortholog K10063
Symbol: ASGR1

Pathways
  Virion - Ebolavirus, Lyssavirus and Morbillivirus (map03265)
  Thyroid hormone synthesis (map04918)

Functional classification
  KEGG Orthology (KO) > Brite Hierarchies > Protein families: signaling and cellular processes > Exosome
  KEGG Orthology (KO) > Brite Hierarchies > Protein families: signaling and cellular processes > Lectins
  Exosome > Exosomal proteins > Exosomal proteins of hepatic cells
  Lectins > C-Type lectins > Asialoglycoprotein and DC receptors

Genes in model organisms
  Homo sapiens (human): ASGR1
  Mus musculus (house mouse): Asgr1
  Rattus norvegicus (rat): Asgr1

References
  Weigel PH and Yik JH. Glycans as endocytosis signals: the cases of the asialoglycoprotein and hyaluronan/chondroitin sulfate receptors. Biochim Biophys Acta 1572:341-63 (2002) doi:10.1016/S0304-4165(02)00318-5
  Spiess M and Lodish HF. An internal signal sequence: the asialoglycoprotein receptor membrane anchor. Cell 44:177-85 (1986) PMID:3753585
